Automatic matches of the figure's words to Homo sapiens gene names (unchecked): NPS, NLRP3, HMGB1, GPX4, GSDMD

Paper: PMC12639629
Pathway figure: Photothermal-triggered non-apoptotic regulated cell death-related pathway regulation boosts systemic antitumor immunity
